Target: LRRIQ4
Organism: Homo sapiens
Identifier: A6NIV6
Protein name: Leucine-rich repeat and IQ domain-containing protein 4

Regulation collected from pathway and interaction resources:
1. AR (Androgen receptor) regulates transcription of LRRIQ4 [HTRIdb; PMID 20610535]

Intercellular roles and location: intracellular